GLYCOSIDE_HYDROLASE_GENE_FAMILIES_GLYCOSIDE_HYDROLASE_FAMILY_35
Arabidopsis thaliana, PlantGSEA

Glycoside Hydrolase Gene Families ,Glycoside Hydrolase Family 35

Collection: other

Genes (17):
- AT2G04060 (glycosyl hydrolase family 35 protein)
- AT2G16730 (glycosyl hydrolase family 35 protein)
- BGAL1 (beta galactosidase 1)
- BGAL10 (beta-galactosidase 10)
- BGAL11 (beta-galactosidase 11)
- BGAL12 (beta-galactosidase 12)
- BGAL14 (beta-galactosidase 14)
- BGAL15 (beta-galactosidase 15)
- BGAL17 (beta-galactosidase 17)
- BGAL2 (beta-galactosidase 2)
- BGAL3 (beta-galactosidase 3)
- BGAL4 (beta-galactosidase 4)
- BGAL5 (beta-galactosidase 5)
- BGAL7 (beta-galactosidase 7)
- BGAL8 (beta-galactosidase 8)
- BGAL9 (beta galactosidase 9)
- MUM2 (Glycosyl hydrolase family 35 protein)
